Ternatin C5 <=> Ternatin A1
KEGG reaction R07915

Equation:
Ternatin C5 <=> Ternatin A1

Compounds:
- Ternatin A1 (C16302, C96H107O53)
- Ternatin C5 (C16303, C36H43O25)

Substrate-product pairs:
- Ternatin A1 / Ternatin C5 (RC02024)

Pathways:
- Anthocyanin biosynthesis (map00942)

Comment:
- multi-step reaction (acyltransferases and glucosyltransferases)
- incomplete reaction
